MNXR187561: quinate/shikimate dehydrogenase (NAD(+))

Reaction: NADH (MNXM10) = L-quinate (MNXM736788) + NAD(+) (MNXM8)
Not balanced or not checked.
Compounds:
- NADH (MNXM10; chebi:57945), C21H27N7O14P2, charge -2, SMILES NC(=O)C1=CN([C@@H]2O[C@H](COP(=O)([O-])OP(=O)([O-])OC[C@H]3O[C@@H](N4C=NC5=C4N=CN=C5N)[C@H](O)[C@@H]3O)[C@@H](O)[C@H]2O)C=CC1
- L-quinate (MNXM736788; chebi:29751), C7H11O6, charge -1, SMILES O=C([O-])[C@]1(O)C[C@@H](O)[C@@H](O)[C@H](O)C1
- NAD(+) (MNXM8; chebi:57540), C21H26N7O14P2, charge -1, SMILES NC(=O)C1=CC=C[N+]([C@@H]2O[C@H](COP(=O)([O-])OP(=O)([O-])OC[C@H]3O[C@@H](N4C=NC5=C4N=CN=C5N)[C@H](O)[C@@H]3O)[C@@H](O)[C@H]2O)=C1
EC numbers: 1.1.1.24 (quinate/shikimate dehydrogenase (NAD(+)))

The same reaction in each source database:
- ModelSEED rxn47642: NAD + Quinate = NADH + H+
